Organism: Peptoclostridium acidaminophilum (Eubacterium acidaminophilum)

Member: Formate--tetrahydrofolate ligase, gene fhs, UniProt Q5XZD9, EC 6.3.4.3
  (6S)-5,6,7,8-tetrahydrofolate + formate + ATP = (6R)-10-formyltetrahydrofolate + ADP + phosphate [RHEA:20221]
  Evidence for the pathway: by sequence model

Pathway: tetrahydrofolate interconversion (one-carbon metabolism) in Peptoclostridium acidaminophilum (Eubacterium acidaminophilum).
